# INTS13
Organism: Homo sapiens

Complexes listed under this subunit:
1. INTS14, INTS13 [PDB; PDB:6sn1]
2. ZNF609, INTS13 [PDB; PDB:8pk5]
3. ZNF655 x3, INTS13 x3 [PDB; PDB:8pk6]